Type: chemical
Organism: Homo sapiens

Targets:
1. [this chemical] down-regulates CYP17A1 by chemical inhibition. Other

Regulator: 6-(7-hydroxy-5,6-dihydropyrrolo[1,2-c]imidazol-7-yl)-N-methyl-2-naphthalenecarboxamide
Identifier: CHEBI:94965